A KEGG ortholog group

Functional classification
- KEGG Orthology (KO) > Brite Hierarchies > Protein families: metabolism > Peptidases and inhibitors
- Peptidases and inhibitors > Metallo peptidases > Family M1

The ortholog described above: aminopeptidase 2
KEGG ortholog K13721
Symbol: APE2
EC: 3.4.11.-

Genes in model organisms
- Saccharomyces cerevisiae (budding yeast): AAP1, APE2
- Schizosaccharomyces pombe (fission yeast): ape2

Cross-references
- COG: COG0308

References
- Hirsch HH et al. Aminopeptidase yscII of yeast. Isolation of mutants and their biochemical and genetic analysis. Eur J Biochem 173:589-98 (1988) PMID:3286257
- Arbesu MJ et al. Isolation and characterization of Schizosaccharomyces pombe mutants lacking aminopeptidase activity. Yeast 7:525-31 (1991) PMID:1897317
